crocetin glucosyltransferase
Rhea reaction RHEA:31467

Enzyme classification: EC 2.4.1.271, crocetin glucosyltransferase
Equation: beta-D-glucosyl crocetin + UDP-alpha-D-glucose = bis(beta-D-glucosyl) crocetin + UDP
Left side:
- beta-D-glucosyl crocetin [β-D-glucosyl crocetin(1−)]: CHEBI:62766; formula C26H33O9, charge -1; SMILES CC(/C=C/C=C(\C)C(=O)[O-])=C\C=C\C=C(C)\C=C\C=C(/C)C(=O)O[C@@H]1O[C@H](CO)[C@@H](O)[C@H](O)[C@H]1O
- UDP-alpha-D-glucose [UDP-α-D-glucose(2−)]: CHEBI:58885; formula C15H22N2O17P2, charge -2; SMILES O=c1ccn([C@@H]2O[C@H](COP(=O)([O-])OP(=O)([O-])O[C@H]3O[C@H](CO)[C@@H](O)[C@H](O)[C@H]3O)[C@@H](O)[C@H]2O)c(=O)[nH]1
Right side:
- bis(beta-D-glucosyl) crocetin [bis(β-D-glucosyl) crocetin]: CHEBI:62768; formula C32H44O14, charge 0; SMILES CC(/C=C/C=C(\C)C(=O)O[C@@H]1O[C@H](CO)[C@@H](O)[C@H](O)[C@H]1O)=C\C=C\C=C(C)\C=C\C=C(/C)C(=O)O[C@@H]1O[C@H](CO)[C@@H](O)[C@H](O)[C@H]1O
- UDP [UDP(3−)]: CHEBI:58223; formula C9H11N2O12P2, charge -3; SMILES O=c1ccn([C@@H]2O[C@H](COP(=O)([O-])OP(=O)([O-])[O-])[C@@H](O)[C@H]2O)c(=O)[nH]1
Reaction SMILES (left to right): CC(/C=C/C=C(\C)C(=O)[O-])=C\C=C\C=C(C)\C=C\C=C(/C)C(=O)O[C@@H]1O[C@H](CO)[C@@H](O)[C@H](O)[C@H]1O.O=C1C=CN([C@@H]2O[C@H](COP(=O)([O-])OP(=O)([O-])O[C@H]3O[C@H](CO)[C@@H](O)[C@H](O)[C@H]3O)[C@@H](O)[C@H]2O)C(=O)N1>>CC(/C=C/C=C(\C)C(=O)O[C@@H]1O[C@H](CO)[C@@H](O)[C@H](O)[C@H]1O)=C\C=C\C=C(C)\C=C\C=C(/C)C(=O)O[C@@H]1O[C@H](CO)[C@@H](O)[C@H](O)[C@H]1O.O=C1C=CN([C@@H]2O[C@H](COP(=O)([O-])OP(=O)([O-])[O-])[C@@H](O)[C@H]2O)C(=O)N1
Status: approved, chemically balanced.
Cross-references: MetaCyc RXN-8473; KEGG R09758

Enzymes curated in Swiss-Prot (3 proteins, 2 organisms):
- Crocus sativus (Saffron crocus): GLT3, Crocetin glucosyltransferase 3 (Q6WFW1; experimental); GLT2, Crocetin glucosyltransferase 2 (Q6X1C0; experimental; PMID:15605174)
- Gardenia jasminoides (Cape jasmine) (Gardenia augusta): UGT75L6, Crocetin glucosyltransferase, chloroplastic (F8WKW0; experimental; PMID:22569263)

Literature: PMID:15605174, PMID:22569263
